serine/threonine-protein kinase BUR1
KEGG ortholog K15562
Symbol: BUR1, SGV1
EC: 2.7.11.22, 2.7.11.23

## Functional classification
- KEGG Orthology (KO) > Brite Hierarchies > Protein families: metabolism > Protein kinases
- KEGG Orthology (KO) > Brite Hierarchies > Protein families: genetic information processing > Transcription machinery
- Enzymes > 2. Transferases > 2.7  Transferring phosphorus-containing groups > 2.7.11  Protein-serine/threonine kinases > 2.7.11.22  cyclin-dependent kinase
- Enzymes > 2. Transferases > 2.7  Transferring phosphorus-containing groups > 2.7.11  Protein-serine/threonine kinases > 2.7.11.23  [RNA-polymerase]-subunit kinase
- Protein kinases > Serine/threonine kinases: CMGC group > CDK family
- Transcription machinery > Eukaryotic type > RNA polymerase II system > Other transcription-related factors > BUR kinase complex

## Genes in model organisms
- Saccharomyces cerevisiae (budding yeast): SGV1
- Schizosaccharomyces pombe (fission yeast): cdk9

## Cross-references
- COG: COG0515
- GO: 0004693 0008353

## References
- Laribee RN et al. BUR kinase selectively regulates H3 K4 trimethylation and H2B ubiquitylation through recruitment of the PAF elongation complex. Curr Biol 15:1487-93 (2005) doi:10.1016/j.cub.2005.07.028
